EC 2.4.1.340: 1,2-beta-oligomannan phosphorylase (BRENDA)
Reaction: [(1->2)-beta-D-mannosyl]n + phosphate = [(1->2)-beta-D-mannosyl]n-1 + alpha-D-mannose 1-phosphate
Class: Transferases > Glycosyltransferases > Hexosyltransferases
Synonyms: 1,2-beta-oligomannan phosphorylase, 1,2-beta-oligomannan:phosphate alpha-D-mannosyltransferase

Protein:
- Teth514_1788 (B0K2C2); Thermoanaerobacter sp. [Chiku 2014]

Natural substrates and products:
- [(1->2)-beta-D-mannosyl]n + phosphate <=> [(1->2)-beta-D-mannosyl]n-1 + alpha-D-mannose 1-phosphate (involved in GDP-D-mannose biosynthesis); Thermoanaerobacter sp. [Chiku 2014]

Substrates and products:
- [(1->2)-beta-D-mannosyl]2 + alpha-D-mannose 1-phosphate -> [(1->2)-beta-D-mannosyl]3 + phosphate (in the synthetic direction it produces oligosaccharides with a degree of polymerization of 3, 4 and 5. The phosphorolysis reaction proceeds to completion, although activity is highest when the substrate has at least three residues); Thermoanaerobacter sp. [Chiku 2014]
- [(1->2)-beta-D-mannosyl]2 + phosphate <=> alpha-D-mannose 1-phosphate (in the synthetic direction it produces oligosaccharides with a degree of polymerization of 3, 4 and 5. The phosphorolysis reaction proceeds to completion, although activity is highest when the substrate has at least three residues); Thermoanaerobacter sp. [Chiku 2014]
- [(1->2)-beta-D-mannosyl]3 + alpha-D-mannose 1-phosphate -> [(1->2)-beta-D-mannosyl]4 + phosphate (in the synthetic direction it produces oligosaccharides with a degree of polymerization of 3, 4 and 5. The phosphorolysis reaction proceeds to completion, although activity is highest when the substrate has at least three residues); Thermoanaerobacter sp. [Chiku 2014]
- [(1->2)-beta-D-mannosyl]3 + phosphate <=> [(1->2)-beta-D-mannosyl]2 + alpha-D-mannose 1-phosphate (in the synthetic direction it produces oligosaccharides with a degree of polymerization of 3, 4 and 5. The phosphorolysis reaction proceeds to completion, although activity is highest when the substrate has at least three residues); Thermoanaerobacter sp. [Chiku 2014]
- [(1->2)-beta-D-mannosyl]4 + alpha-D-mannose 1-phosphate -> [(1->2)-beta-D-mannosyl]5 + phosphate (in the synthetic direction it produces oligosaccharides with a degree of polymerization of 3, 4 and 5. The phosphorolysis reaction proceeds to completion, although activity is highest when the substrate has at least three residues); Thermoanaerobacter sp. [Chiku 2014]
- [(1->2)-beta-D-mannosyl]4 + phosphate <=> [(1->2)-beta-D-mannosyl]3 + alpha-D-mannose 1-phosphate (in the synthetic direction it produces oligosaccharides with a degree of polymerization of 3, 4 and 5. The phosphorolysis reaction proceeds to completion, although activity is highest when the substrate has at least three residues); Thermoanaerobacter sp. [Chiku 2014]
- alpha-D-mannose + alpha-D-mannose 1-phosphate -> [(1->2)-beta-D-mannosyl]2 + phosphate (in the synthetic direction it produces oligosaccharides with a degree of polymerization of 3, 4 and 5. The phosphorolysis reaction proceeds to completion, although activity is highest when the substrate has at least three residues); Thermoanaerobacter sp. [Chiku 2014]
- D-fructose + alpha-D-mannose 1-phosphate -> ? + phosphate; Thermoanaerobacter sp. [Chiku 2014]

KM:
- 0.2 mM for D-fructose (pH 5.0, 30°C, synthetic reaction); Thermoanaerobacter sp. [Chiku 2014]
- 0.41 mM for alpha-D-mannose (pH 5.0, 30°C, synthetic reaction); Thermoanaerobacter sp. [Chiku 2014]
- 0.52 mM for [(1->2)-beta-D-mannosyl]2 (pH 5.0, 30°C, phosphorolytic reaction); Thermoanaerobacter sp. [Chiku 2014]
- 0.63 mM for phosphate (cosubstrate: [(1->2)-beta-D-mannosyl]4, pH 5.0, 30°C, phosphorolytic reaction); Thermoanaerobacter sp. [Chiku 2014]
- 0.71 mM for phosphate (cosubstrate: [(1->2)-beta-D-mannosyl]3, pH 5.0, 30°C, phosphorolytic reaction); Thermoanaerobacter sp. [Chiku 2014]
- 0.74 mM for phosphate (cosubstrate: [(1->2)-beta-D-mannosyl]2, pH 5.0, 30°C, phosphorolytic reaction); Thermoanaerobacter sp. [Chiku 2014]
- 0.77 mM for [(1->2)-beta-D-mannosyl]2 (pH 5.0, 30°C, synthetic reaction); Thermoanaerobacter sp. [Chiku 2014]
- 0.92 mM for [(1->2)-beta-D-mannosyl]3 (pH 5.0, 30°C, phosphorolytic reaction); Thermoanaerobacter sp. [Chiku 2014]
- 1.2 mM for [(1->2)-beta-D-mannosyl]3 (pH 5.0, 30°C, synthetic reaction); Thermoanaerobacter sp. [Chiku 2014]
- 1.4 mM for alpha-D-mannose 1-phosphate (pH 5.0, 30°C, synthetic reaction); Thermoanaerobacter sp. [Chiku 2014]
- 2.3 mM for [(1->2)-beta-D-mannosyl]4 (pH 5.0, 30°C, phosphorolytic reaction); Thermoanaerobacter sp. [Chiku 2014]

kcat:
- 1.9 s-1 for [(1->2)-beta-D-mannosyl]2 (pH 5.0, 30°C, phosphorolytic reaction); Thermoanaerobacter sp. [Chiku 2014]
- 1.9 s-1 for alpha-D-mannose (pH 5.0, 30°C, synthetic reaction); Thermoanaerobacter sp. [Chiku 2014]
- 2 s-1 for D-fructose (pH 5.0, 30°C, synthetic reaction); Thermoanaerobacter sp. [Chiku 2014]
- 20 s-1 for [(1->2)-beta-D-mannosyl]3 (pH 5.0, 30°C, phosphorolytic reaction); Thermoanaerobacter sp. [Chiku 2014]
- 22 s-1 for alpha-D-mannose 1-phosphate (pH 5.0, 30°C, synthetic reaction); Thermoanaerobacter sp. [Chiku 2014]
- 25 s-1 for [(1->2)-beta-D-mannosyl]2 (pH 5.0, 30°C, synthetic reaction); Thermoanaerobacter sp. [Chiku 2014]
- 43 s-1 for [(1->2)-beta-D-mannosyl]3 (pH 5.0, 30°C, synthetic reaction); Thermoanaerobacter sp. [Chiku 2014]
- 49 s-1 for [(1->2)-beta-D-mannosyl]4 (pH 5.0, 30°C, phosphorolytic reaction); Thermoanaerobacter sp. [Chiku 2014]

kcat/KM:
- 10 mM-1 s-1 for D-fructose (pH 5.0, 30°C, synthetic reaction); Thermoanaerobacter sp. [Chiku 2014]
- 16 mM-1 s-1 for alpha-D-mannose 1-phosphate (pH 5.0, 30°C, synthetic reaction); Thermoanaerobacter sp. [Chiku 2014]
- 21 mM-1 s-1 for [(1->2)-beta-D-mannosyl]4 (pH 5.0, 30°C, phosphorolytic reaction); Thermoanaerobacter sp. [Chiku 2014]
- 22 mM-1 s-1 for [(1->2)-beta-D-mannosyl]3 (pH 5.0, 30°C, phosphorolytic reaction); Thermoanaerobacter sp. [Chiku 2014]
- 3.7 mM-1 s-1 for [(1->2)-beta-D-mannosyl]2 (pH 5.0, 30°C, phosphorolytic reaction); Thermoanaerobacter sp. [Chiku 2014]
- 32 mM-1 s-1 for [(1->2)-beta-D-mannosyl]2 (pH 5.0, 30°C, synthetic reaction); Thermoanaerobacter sp. [Chiku 2014]
- 36 mM-1 s-1 for [(1->2)-beta-D-mannosyl]3 (pH 5.0, 30°C, synthetic reaction); Thermoanaerobacter sp. [Chiku 2014]
- 4.6 mM-1 s-1 for alpha-D-mannose (pH 5.0, 30°C, synthetic reaction); Thermoanaerobacter sp. [Chiku 2014]

Function:
- metabolism (involved in GDP-D-mannose biosynthesis); Thermoanaerobacter sp. [Chiku 2014]

Subunits:
- homodimer (2 * 33997, calculated from sequence); Thermoanaerobacter sp. [Chiku 2014]
- homodimer (2 * 34000, SDS-PAGE); Thermoanaerobacter sp. [Chiku 2014]

Molecular weight:
- 33997 Da (2 * 33997, calculated from sequence); Thermoanaerobacter sp. [Chiku 2014]
- 34000 Da (2 * 34000, SDS-PAGE); Thermoanaerobacter sp. [Chiku 2014]
- 50000 Da (gel filtration); Thermoanaerobacter sp. [Chiku 2014]

pH optimum:
- 5 (synthetic reaction); Thermoanaerobacter sp. [Chiku 2014]
- 6 (phosphorolytic activity); Thermoanaerobacter sp. [Chiku 2014]

pH stability:
- 4-9.5 (stable in pH-range 4.0-9.5 during a 30 min incubation); Thermoanaerobacter sp. [Chiku 2014]

Thermal stability:
- 55 °C (stable up to 55°C during a 30 min incubation); Thermoanaerobacter sp. [Chiku 2014]

Cloning:
- expression in in Escherichia coli Rosetta 2 (DE3); Thermoanaerobacter sp. [Chiku 2014]

Names used:
- 1,2-beta-oligomannan phosphorylase; Thermoanaerobacter sp. [Chiku 2014]
- 1,2-beta-oligomannan:phosphate alpha-D-mannosyltransferase; Thermoanaerobacter sp. [Chiku 2014]

References:
[Chiku 2014] Chiku, K.; Nihira, T.; Suzuki, E.; Nishimoto, M.; Kitaoka, M.; Ohtsubo, K.; Nakai, H. Discovery of two beta-1,2-mannoside phosphorylases showing different chain-length specificities from Thermoanaerobacter sp. X-514 (2014), PLoS One, 9, e114882.